Text mining of the figure suggests these Homo sapiens genes: APC, IL3, TGFA, TH, TNF, CDA

Caption: . Differential whole transcriptome assay highlighting genes in MDA-MB-231 cells up-regulated by tumor necrosis factor-α (TNFα; 40 ng/ml) and down-regulated by apigenin (40 μM). Official gene symbols were uploaded from the Database for Annotation, Visualization and Integrated Discovery (DAVID) v6.8 where annotation files representing pathways show significant changes to the Biocarta Inflammatory response pathway. Th: T-Helper cells; LAK: lymphokine-activated killer cell; Tc: T-cytotoxic cells; IL: interleukin; TGF: transforming growth factor; IFN: interferon; PDGF: platelet-derived growth factor; APC: antigen-presenting cell; NK: natural killer.
Paper: Whole Transcriptomic Analysis of Apigenin on TNFα Immuno-activated MDA-MB-231 Breast Cancer Cells. DAVID BAUER, et al. Cancer Genomics Proteomics. 2019 Nov-Dec;16(6):421-432. PMC6885362, Figure 4
Pathway figure: Whole Transcriptomic Analysis of Apigenin on TNFA Immuno-activated MDA-MB-231 Breast Cancer Cells
